Reaction: D-Ribose <-> D-Ribulose (SABIO-RK)
KEGG Reaction: R01081
MetaNetX Reaction: MNXR147147

Arthrobacter sp.: xylose isomerase (EC 5.3.1.5).
  D-Ribose => D-Ribulose; rate law Michaelis-Menten; pH 8, 30 °C; Vmax 1.183e-05 mol s^-1 g^-1, concentration(Mg2+) 0.03 M, kcat/Km(D-Ribose) 2.667 M^-1 s^-1, kcat 0.515 s^-1, Km(D-Ribose) 0.19 M